A compound

## Properties
* Formula: C11H14N5O5R

## Reactions
* UDP-glucose + N6-Alkylaminopurine <=> UDP + this compound (R08369, EC 2.4.1.118)

This compound is N6-Alkylaminopurine-9-beta-D-glucoside.
KEGG compound C16676

## Comment
* Generic compound in reaction hierarchy

## Cross-references
* PubChem: 51090999
* ChEBI: 80655
